L-Alanine Metabolism (SMP0000810, PW000788)

Organism: Escherichia coli
Category: Metabolite Pathway / Metabolic

Description
L-alanine is an essential component of proteins and peptidoglycan. The latter also contains about three molecules of D-alanine for every L-alanine. Only about 10 percent of the total alanine synthesized flows into peptidoglycan.There are at least 3 ways to begin the biosynthesis of alanine. The first method for alanine biosynthesis begins with L-cysteine produced from L-cysteine biosynthesis pathway. L-cysteine reacts with an [L-cysteine desulfurase] L-cysteine persulfide through a cysteine desulfurase resulting in a release of [L-cysteine desulfurase] l-cysteine persulfide and L-alanine. The second method starts with pyruvic acid reacting with L-glutamic acid through a glutamate-pyruvate aminotransferase resulting in a oxoglutaric acid and L-alanine. The third method starts with L-glutamic acid interacting with Alpha-ketoisovaleric acid through a valine transaminase resulting in an oxoglutaric acid and L-valine. L-valine reacts with pyruvic acid through a valine-pyruvate aminotransferase resulting Alpha-ketoisovaleric acid and L-alanine. This first step of the pathway, which can be catalyzed by either of two racemases (biosynthetic or catabolic), also serves an essential role in biosynthesis because its product, D-alanine, is an essential component of cell wall peptidoglycan (murein). D-alanine is metabolized by an ATP driven D-alanine ligase A and B resulting in D-alanyl-D-alanine. This product is incorporated into the peptidoglycan biosynthesis. L-alanine is metabolized with alanine racemase, either catabolic or metabolic resulting in a D-alanine. This compound reacts with water and a quinone through a D-amino acid dehydrogenase resulting in Pyruvic acid, hydroquinone and ammonium, thus entering the central metabolism and thereby can serve as a total source of carbon and energy. The role of the dadX racemase is degradative and dadX racemase can be induced by alanine and is subject to catabolite repression.

Reactions
1. L-Cysteine + an [L-cysteine desulfurase] L-cysteine persulfide => an [L-cysteine desulfurase] L-cysteine persulfide + L-Alanine; catalysed by cysteine desulfurase (iscS); EC 2.8.1.7; in Cytosol
2. L-Alanine => D-Alanine; catalysed by L-alanine racemase (dadX, alr); in Cytosol
3. 2 D-Alanine + Adenosine triphosphate => Adenosine diphosphate + D-Alanyl-D-alanine + Phosphate; catalysed by D-alanine ligase (ddlA, ddlB); EC 6.3.2.4
4. Water + Quinone + D-Alanine => Ammonium + Pyruvic acid + Hydroquinone; catalysed by D-amino acid dehydrogenase (dadA); EC 1.4.99.1
5. L-Glutamic acid + Pyruvic acid => Oxoglutaric acid + L-Alanine; catalysed by glutamate-pyruvate aminotransferase (alaA, alaC); EC 2.6.1.2
6. L-Valine + Pyruvic acid => α-Ketoisovaleric acid + L-Alanine; catalysed by Valine--pyruvate aminotransferase (avtA); EC 2.6.1.66
7. L-Glutamic acid + α-Ketoisovaleric acid => L-Valine + Oxoglutaric acid; catalysed by Valine Transaminase (ilvE); EC 2.6.1.42

Linked pathways
Glycolysis and Pyruvate Dehydrogenase (SMP0000807) via Pyruvic acid; Peptidoglycan Biosynthesis I (SMP0000924) via D-Alanine, D-Alanyl-D-alanine; L-Glutamate Metabolism (SMP0000811) via L-Glutamic acid; Cysteine Biosynthesis (SMP0000821) via L-Cysteine

Proteins
Branched-chain-amino-acid aminotransferase (ilvE, P0AB80); D-alanine--D-alanine ligase B (ddlB, P07862); Alanine racemase, catabolic (dadX, P29012); Valine--pyruvate aminotransferase (avtA, P09053); Uncharacterized aminotransferase yfbQ (alaA, P0A959); Alanine racemase, biosynthetic (alr, P0A6B4); Cysteine desulfurase (iscS, P0A6B7); D-amino acid dehydrogenase small subunit (dadA, P0A6J5); D-alanine--D-alanine ligase A (ddlA, P0A6J8); Uncharacterized aminotransferase yfdZ (alaC, P77434)

Metabolites
Adenosine diphosphate; Adenosine triphosphate; Ammonium; D-Alanine; D-Alanyl-D-alanine; Hydroquinone; L-Alanine; L-Cysteine; L-Glutamic acid; L-Valine; Oxoglutaric acid; Phosphate; Pyruvic acid; Quinone; Water; an [L-cysteine desulfurase] L-cysteine persulfide; α-Ketoisovaleric acid

References
PMID 1091641, PMID 396446, PMID 7040341, PMID 4146872, PMID 12382038, PMID 9832621, PMID 3528126, PMID 1630901, PMID 9278503, PMID 1993184, PMID 16738553, PMID 9205837, PMID 2825136, PMID 6373721, PMID 8041620, PMID 3897211, PMID 392469, PMID 3550695